Caption: Proposed model demonstrating how EA alleviates AA rats. EA, electroacupuncture; AA, adjuvant arthritis; MDM2, mouse double minute 2 homolog; CFA, Complete™ Freund's adjuvant.
Paper: Effect of electroacupuncture at the ST36 and GB39 acupoints on apoptosis by regulating the p53 signaling pathway in adjuvant arthritis rats. Chengguo Su, et al. Mol Med Rep. 2019 Nov;20(5):4101-4110. PMC6797960, F6
Pathway figure: Proposed model demonstrating how EA alleviates AA rats
